Serine/threonine-protein kinase/endoribonuclease IRE2 (gene ERN2, UniProt Q76MJ5, HMDBP08719, locus 16p12.2); also called Endoplasmic reticulum-to-nucleus signaling 2, Endoribonuclease, IRE1b, Inositol-requiring protein 2, Ire1-beta, Serine/threonine-protein kinase, hIRE2p

Organism: Homo sapiens
EC: 2.7.11.1, 3.1.26.-
Location: Endoplasmic reticulum membrane; Single-pass type I membrane protein
General function: Involved in endoribonuclease activity, producing 5'-phosphomonoesters
Specific function: Induces translational repression through 28S ribosomal RNA cleavage in response to ER stress. Pro-apoptotic. Appears to play no role in the unfolded-protein response, unlike closely related proteins
Domains: Pkinase (PF00069), Ribonuc_2-5A (PF06479)

Associated metabolites:
Magnesium; Adenosine triphosphate; ADP

Gene Ontology:
Function: hydrolase activity, acting on ester bonds; binding; catalytic activity; hydrolase activity; transferase activity; transferase activity, transferring phosphorus-containing groups; kinase activity; nucleoside binding; purine nucleoside binding; adenyl nucleotide binding; adenyl ribonucleotide binding; atp binding; nuclease activity; endonuclease activity; endoribonuclease activity; protein kinase activity; protein serine/threonine kinase activity; endoribonuclease activity, producing 5'-phosphomonoesters
Process: metabolic process; cellular metabolic process; phosphorus metabolic process; phosphate metabolic process; macromolecule metabolic process; cellular macromolecule metabolic process; phosphorylation; rna metabolic process; rna processing; protein amino acid phosphorylation; mrna processing

References:
PMID 14702039, PMID 17344846, PMID 11175748